MNXR162205: Phospholipase D (16:1(9Z)/20:5(5Z,8Z,11Z,14Z,17Z)) (phosphatidylethanolamine)

Reaction: 1-9-hexadecenoyl-2-5,8,11,14,17-eicosapentaenoyl-sn-glycerol-3-phosphate (MNXM1093541) + ethanolamine (MNXM218) = Phosphatidylethanolamine(16:1(9Z)/20:5(5Z,8Z,11Z,14Z,17Z)) (MNXM1093863) + H2O (WATER)
Not balanced or not checked.
Compounds:
- 1-9-hexadecenoyl-2-5,8,11,14,17-eicosapentaenoyl-sn-glycerol-3-phosphate (MNXM1093541; biggM:pa1619Z205n3)
- ethanolamine (MNXM218; chebi:57603), C2H8NO, charge 1, SMILES [NH3+]CCO
- Phosphatidylethanolamine(16:1(9Z)/20:5(5Z,8Z,11Z,14Z,17Z)) (MNXM1093863; biggM:pe1619Z205n3)
- H2O (WATER; mnx:WATER), H2O, charge 0, SMILES [H]O[H]

The same reaction in each source database:
- BiGG PLDPE_HDE_EPA_c (Phospholipase D (16:1(9Z)/20:5(5Z,8Z,11Z,14Z,17Z)) (phosphatidylethanolamine)): Ethanolamine + H+ + 1-9-hexadecenoyl-2-5,8,11,14,17-eicosapentaenoyl-sn-glycerol-3-phosphate = H2O H2O + Phosphatidylethanolamine(16:1(9Z)/20:5(5Z,8Z,11Z,14Z,17Z))
